# hsa-miR-4256

Organism: Homo sapiens
Source: miRTarBase
Content: experimentally tested microRNA to target interactions; genes are those of the organism named

Repressed targets with strong evidence (1):
- HDAC5 (histone deacetylase 5): Luciferase reporter assay, Western blotting, qRT-PCR, ChIP-seq (site GTGTGCGGTCAGAGCTGGCGAGTTC); PMID 37415735

Weak evidence from HITS-CLIP, PMID 19536157 (5):
- LSAMP (limbic system associated membrane protein)
- TMCO5A (transmembrane and coiled-coil domains 5A)
- SYTL4 (synaptotagmin like 4)
- UFL1 (UFM1 specific ligase 1)
- CBX5 (chromobox 5)

Weak evidence from HITS-CLIP, PMID 21572407 (1):
TRPV2

Weak evidence from HITS-CLIP, PMID 23313552 (3):
- CDK1 (cyclin dependent kinase 1)
- ZBTB25 (zinc finger and BTB domain containing 25)
- BRWD1 (bromodomain and WD repeat domain containing 1)

Weak evidence from HITS-CLIP, PMID 23824327 (9):
- CAMK2N1 (calcium/calmodulin dependent protein kinase II inhibitor 1)
- FBXO44 (F-box protein 44)
- GPR180 (G protein-coupled receptor 180)
- IFI44L (interferon induced protein 44 like)
- KIF1B (kinesin family member 1B)
- PLA2G4E (phospholipase A2 group IVE)
- RSBN1L (round spermatid basic protein 1 like)
- TRIM63 (tripartite motif containing 63)
- VAT1 (vesicle amine transport 1)

Weak evidence from HITS-CLIP, PMID 28735896 (1):
- GPER1 (G protein-coupled estrogen receptor 1)

Weak evidence from PAR-CLIP, PMID 20371350 (3):
- NSD2 (nuclear receptor binding SET domain protein 2)
- ZNF516 (zinc finger protein 516)
- TRIM10 (tripartite motif containing 10)

Weak evidence from PAR-CLIP, PMID 21572407 (2):
ANKRD27 RTL6

Weak evidence from PAR-CLIP, PMID 22012620 (2):
- TNFRSF13C (TNF receptor superfamily member 13C)
- KCNN1 (potassium calcium-activated channel subfamily N member 1)

Weak evidence from PAR-CLIP, PMID 23592263 (5):
- CDK6 (cyclin dependent kinase 6)
- DDX39B (DExD-box helicase 39B)
- CCPG1 (cell cycle progression 1)
- CREBRF (CREB3 regulatory factor)
- MKNK2 (MAPK interacting serine/threonine kinase 2)

Weak evidence from PAR-CLIP, PMID 26701625 (2):
- PHB2 (prohibitin 2)
- NFAT5 (nuclear factor of activated T cells 5)

Weak evidence from PAR-CLIP, PMID 27292025 (2):
AGO2 NR3C1
